# L-iditol 2-dehydrogenase
KEGG ortholog K00008
Symbol: SORD, gutB
EC: 1.1.1.14

## Reactions catalysed
- D-Sorbitol + NAD+ <=> D-Fructose + NADH + H+ (R00875)
- Xylitol + NAD+ <=> D-Xylulose + NADH + H+ (R01896)

## Pathways
- Pentose and glucuronate interconversions (map00040)
- Fructose and mannose metabolism (map00051)
- Metabolic pathways (map01100)

## Modules
- Glucuronate pathway (uronate pathway) (M00014)

## Diseases
- Distal hereditary motor neuropathies (H00856)
- Sorbitol dehydrogenase deficiency with peripheral neuropathy (H02567)

## Functional classification
- Enzymes > 1. Oxidoreductases > 1.1  Acting on the CH-OH group of donors > 1.1.1  With NAD+ or NADP+ as acceptor > 1.1.1.14  L-iditol 2-dehydrogenase

## Genes in model organisms
- Homo sapiens (human): SORD
- Mus musculus (house mouse): Sord
- Drosophila melanogaster (fruit fly): Sodh1, Sodh2
- Caenorhabditis elegans (nematode): R04B5.5, R04B5.6
- Saccharomyces cerevisiae (budding yeast): SOR2, SOR1
- Arabidopsis thaliana (thale cress): AT5G51970
- Escherichia coli K-12 MG1655: ydjJ
- Bacillus subtilis subsp. subtilis 168: gutB
- Rattus norvegicus (rat): Sord
- Danio rerio (zebrafish): sord
- Oryza sativa japonica (Japanese rice): 4346217

## Cross-references
- COG: COG1063
- GO: 0003939

## References
- Iwata T et al. Structural organization of the human sorbitol dehydrogenase gene (SORD). Genomics 26:55-62 (1995) PMID:7782086
- Ng K et al. Sorbitol dehydrogenase from Bacillus subtilis. Purification, characterization, and gene cloning. J Biol Chem 267:24989-94 (1992) PMID:1460002
- Ye R and Wong SL. Transcriptional regulation of the Bacillus subtilis glucitol dehydrogenase gene. J Bacteriol 176:3314-20 (1994) PMID:8195086
